Type: peptide

Targets:
- GAL2 receptor [Galr2] (agonist; pKi 5.9; rat; PMID 9281594)
- GAL3 receptor [Galr3] (agonist; pKi 6.0; rat; PMID 9405385)

Ligand: (D-Thr6, D-Trp8,9)galanin(1-15)ol